fatty acid biosynthesis initiation II

Source: MetaCyc pathway diagram

Processes:
1. an acetyl-[acp] + a malonyl-[acp] + H+ => acyl-carrier protein + an acetoacetyl-[acp] + CO2
   catalysed by: KASII (inhibited by thiolactomycin, cerulenin); fatty acid synthase; fatty acid synthase, α subunit; KASI (inhibited by iodoacetamide, cerulenin, thiolactomycin); YER061C
2. an acetyl-[acp] + coenzyme A <=> acyl-carrier protein + acetyl-CoA
   catalysed by: KASIII (inhibited by coenzyme A, thiolactomycin, iodoacetamide, pantetheine, N-ethylmaleimide); fatty acid synthase; fatty acid synthase, β subunit

Identifier: PWY-5966
